Pathway figure: Mechanistic model of synthetic lethality between BRCA1/2 and PARP, and major resistance mechanisms
Paper: Synthetic lethality in cancer: mechanism exploration and therapeutic applications. Pusong Zhao, et al. Cell Commun Signal. 2026;24(NA). PMC13262322, F1
Possible Homo sapiens genes, matched automatically to the figure's text: SSB, RAD51, BRCA1, BRCA2

Caption: Mechanistic model of synthetic lethality between BRCA1/2 and PARP, and major resistance mechanisms. A In homologous recombination (HR)-proficient cells, PARP inhibitors bind to PARP1 and cause trapping on single-strand breaks (SSBs). Replication-associated double-strand breaks (DSBs) can still be accurately repaired by intact HR, allowing cell survival with limited cytotoxicity. B In BRCA1/2-deficient tumor cells, HR is impaired. PARP inhibition blocks SSB repair and “traps” PARP1 on DNA, leading to replication fork collapse and extensive DSB accumulation. In the absence of HR, cells rely on error-prone alternative end-joining pathways, resulting in catastrophic genomic instability and cell death—this constitutes the classical synthetic lethal interaction between BRCA1/2 loss and PARP inhibition. C Restoration of HR represents a major acquired resistance mechanism. Secondary BRCA1/2 reversion mutations or loss of 53BP1/Shieldin components partially restore DNA end resection and HR activity, allowing repair of PARP inhibitor-induced DSBs and conferring drug resistance. D PARP1 mutations that disrupt DNA binding or trapping (e.g., mutations in the zinc finger or R591C) reduce formation of toxic PARP1-DNA complexes without fully abolishing catalytic activity, thereby diminishing PARP inhibitor cytotoxicity and leading to clinical resistance
